STARD7: pathway-derived functional interactions
Reactome functional interaction network. Organism: Homo sapiens.

- STARD7 is functionally linked, without direction, to [same complex, shared input] YME1L1.